UDP-N-acetyl-D-galactosamine biosynthesis I

Source: MetaCyc pathway diagram

Processes:
1. UDP-N-acetyl-α-D-glucosamine <=> UDP-N-acetyl-α-D-galactosamine
   catalysed by: TunF; GalE; WbpP; WbgU; UDP-galactose 4-epimerase; UDP-N-acetylglucosamine 4'-epimerase

Identifier: PWY-5512
